Organism: Clavibacter michiganensis subsp. michiganensis (strain NCPPB 382)

Sub-pathway: heme O from protoheme
Step 1 of 1: Protoheme IX farnesyltransferase, gene ctaB (CMM_1733), UniProt A5CRS6, EC 2.5.1.141
  heme b + (2E,6E)-farnesyl diphosphate + H2O = Fe(II)-heme o + diphosphate [RHEA:28070]
  Location: Cell membrane; Multi-pass membrane protein
  Function: Converts heme B (protoheme IX) to heme O by substitution of the vinyl group on carbon 2 of heme B porphyrin ring with a hydroxyethyl farnesyl side group.
  Evidence for the pathway: by sequence model

Pathway: heme O biosynthesis (porphyrin-containing compound metabolism) in Clavibacter michiganensis subsp. michiganensis (strain NCPPB 382).
